MNXR161582: Phospholipid: diacylglycerol acyltransferase (14:0/20:4(5Z,8Z,11Z,14Z)/16:1(9Z))

Reaction: 1,2-Diacyl-sn-glycerol(14:0/20:4(5Z,8Z,11Z,14Z)) (MNXM1091507) + Phosphatidylcholine(16:1(9Z)/16:1(9Z)) (MNXM1093732) = 1-16:1(9Z)-2-lysophosphatidylcholine (MNXM1091650) + Triacylglycerol (14:0/20:4(5Z,8Z,11Z,14Z)/16:1(9Z)) (MNXM1094161)
Not balanced or not checked.
Compounds:
- 1,2-Diacyl-sn-glycerol(14:0/20:4(5Z,8Z,11Z,14Z)) (MNXM1091507; biggM:12dgr140204n6)
- Phosphatidylcholine(16:1(9Z)/16:1(9Z)) (MNXM1093732; biggM:pc161)
- 1-16:1(9Z)-2-lysophosphatidylcholine (MNXM1091650; biggM:1agpc161)
- Triacylglycerol (14:0/20:4(5Z,8Z,11Z,14Z)/16:1(9Z)) (MNXM1094161; biggM:tag140204n61619Z)

The same reaction in each source database:
- BiGG PLDAGAT_MYRS_ARA_HDE_PC_3_c (Phospholipid: diacylglycerol acyltransferase (14:0/20:4(5Z,8Z,11Z,14Z)/16:1(9Z))): 1-16:1(9Z)-2-lysophosphatidylcholine + Triacylglycerol (14:0/20:4(5Z,8Z,11Z,14Z)/16:1(9Z)) = Phosphatidylcholine(16:1(9Z)/16:1(9Z)) + 1,2-Diacyl-sn-glycerol(14:0/20:4(5Z,8Z,11Z,14Z))
